# c-Myb-C/EBPbeta complex
Organism: Homo sapiens
Complex Portal accession: CPX-504
Also called: c-Myb - C/EBPbeta complex
Assembly: Heterotrimer

A transcriptional regulatory complex. Interactions between c-Myb and the Cebpb homodimer enable or enhance their cooperative binding and enables CEBPB bound to one site to interact with MYB at another site separated by 80 base pairs. The complex is mainly active in hematopoetic cells and is essential for myeloid differentiation.

Properties: DNA looping mediated by the complex participants brings them into sufficiently close proximity to enable nucloeprotein complex formation, despite the fact that they bind to natural promoters at some distance from one another. MYB binds to the C-terminus of the CEBPB leucine zipper extended tail region and also to the major groove of DNA via three globular subdomains, R1, R2 and R3. CEBPB bZip binds to a major groove of DNA at a site distant from the MYB-binding DNA region. K+ ions mediate the interactions between both complex components.

Gene Ontology: nucleus (GO:0005634); transcriptional activator activity, RNA polymerase II transcription regulatory region sequence-specific binding (GO:0001228); sequence-specific DNA binding, bending (GO:0044374); RNA polymerase II transcription factor complex (GO:0090575); positive regulation of transcription from RNA polymerase II promoter (GO:0045944); RNA polymerase II transcription regulatory region sequence-specific DNA binding (GO:0000977); myeloid cell development (GO:0061515)

Components:
- MYB (Transcriptional activator Myb, UniProt P10242), 1 copy
- CEBPB (CCAAT/enhancer-binding protein beta, UniProt P17676), 2 copies

PDB structures: 1h89
Evidence: biological system reconstruction evidence by experimental evidence from mixed species used in manual assertion (ECO:0005543)
References: PMID 11792321, PMID 21257317